Candidate Homo sapiens genes, from OCR of the figure and alias matching: CGAS, TBK1, IRF3

Caption: 1) cGAS is activated by dsDNA in the cytosol and catalyzes the synthesis of cGAMP from ATP and GTP. 2) cGAMP binding induces the oligomerization of STING at the ER or Golgi membranes. 3) TBK1 is recruited to the STING oligomers via its C-terminal PLPLRT/SD motif and activated by induced proximity in trans. Phosphorylation of STING by TBK1 increases the binding affinity between TBK1 and STING and facilitates further recruitment and activation of TBK1. 4) Activated TBK1 phosphorylates STING at the pLxIS motif, allowing it to recruit IRF-3 to the signaling complex. 5) The proximity of TBK1 and IRF-3 bound to adjacent STING molecules within the cGAMP-STING oligomer causes the phosphorylation of the pLxIS motif of IRF-3. 6) Phosphorylated IRF-3 dissociates from STING, oligomerizes, translocates to the nucleus, and initiates the transcription of IFN-β gene.
Paper: A Conserved PLPLRT/SD Motif of STING Mediates the Recruitment and Activation of TBK1. Baoyu Zhao, et al. Nature. 2019 May;569(7758):718-722. PMC6596994, F7
Pathway figure: A Conserved PLPLRT/SD Motif of STING Mediates the Recruitment and Activation of TBK1
